Pathway: cholesterol biosynthesis
Organism: Dictyostelium discoideum (Social amoeba)

Class: Steroid biosynthesis

Member: Probable 3-beta-hydroxysteroid-Delta(8),Delta(7)-isomerase, gene ebp, UniProt Q55E32, EC 5.3.3.5
  lathosterol => 5alpha-cholest-8-en-3beta-ol [RHEA:15281]
  zymosterol => 5alpha-cholesta-7,24-dien-3beta-ol [RHEA:33999]
  Location: Endoplasmic reticulum membrane; Multi-pass membrane protein
Member: Diphosphomevalonate decarboxylase, gene mvd, UniProt Q54YQ9, EC 4.1.1.33
  (R)-5-diphosphomevalonate + ATP = isopentenyl diphosphate + ADP + CO2 + phosphate [RHEA:23732]
  Location: Cytoplasm
  Function: Catalyzes the ATP dependent decarboxylation of (R)-5-diphosphomevalonate to form isopentenyl diphosphate (IPP). Functions in the mevalonate (MVA) pathway leading to isopentenyl diphosphate (IPP), a key precursor for the biosynthesis of isoprenoids and sterol synthesis.
  Evidence for the pathway: curator inference
